L-proline biosynthesis II (from arginine) (MetaCyc pathway; reactions matched in BKMS-react)

1. L-arginine + H2O + H+ = L-ornithine + CO2 + ammonium
   enzyme:  (EC 3.5.3.M1)
   note: natural substrates
   ids: MetaCyc RXN-21710
2. L-ornithine = L-proline + NH3
   enzyme: ornithine cyclodeaminase (EC 4.3.1.12)
   note: natural substrates
   ids: KEGG R00671; MetaCyc ORNITHINE-CYCLODEAMINASE-RXN; SABIO-RK 1051; BRENDA BR3424
Gene names in square brackets are Swiss-Prot proteins with that EC number.